Smallbone2009_FBAmodel_GeometricPerspective (BioModels MODEL1105180000): genome-scale metabolic model of an unnamed organism
Publication: PMID 19490860, PMID 19490860, PMID 19490860
This model is from the article:
Flux balance analysis: a geometric perspective.
Smallbone K, Simeonidis E. J Theor Biol. 2009 May 21;258(2):315-5 19490860 ,
Advances in the field of bioinformatics have led to reconstruction of genome-scale networks for a number of key organisms. The application of physicochemical constraints to these stoichiometric networks allows researchers, through methods such as flux balance analysis, to highlight key sets of reactions necessary to achieve particular objectives. The key benefits of constraint-based analysis lie in the minimal knowledge required to infer systemic properties. However, network degeneracy leads to a large number of flux distributions that satisfy any objective; moreover, these distributions may be dominated by biologically irrelevant internal cycles. By examining the geometry underlying the problem, we define two methods for finding a unique solution within the space of all possible flux distributions; such a solution contains no internal cycles, and is representative of the space as a whole. The first method draws on typical geometric knowledge, but cannot be applied to large networks because of the high computational complexity of the problem. Thus a second method, an iteration of linear programs which scales easily to the genome scale, is defined. The algorithm is run on four recent genome-scale models, and unique flux solutions are found. The algorithm set out here will allow researchers in flux balance analysis to exchange typical solutions to their models in a reproducible format. Moreover, having found a single solution, statistical analyses such as correlations may be pe

The model has 5 reactions, 2 metabolites and 0 genes. Metabolites by compartment: cell 2.

Subsystems (reactions, genes):
- Reactions with no subsystem: 3, 0
- Exchange and demand reactions: 2, 0